LIA1 (SGD:S000003831)
Organism: Saccharomyces cerevisiae S288C
Type: Gene Ontology causal activity model

Annotated activities:
- LIA1 has deoxyhypusine monooxygenase activity [mutant phenotype: PMID 16371467]
- LIA1 acts in microtubule cytoskeleton organization [mutant phenotype: PMID 14767070]
- LIA1 acts in peptidyl-hypusine biosynthetic process [direct assay: PMID 16371467]
Other statements:
- LIA1 (located in cytoplasm) [high throughput direct assay: PMID 14562095]
- LIA1 (located in nucleus) [high throughput direct assay: PMID 14562095]